# Testis-specific meiotic arrest complex
Organism: Drosophila melanogaster
Complex Portal accession: CPX-2380

Testis-specific transcriptional activation complex required for cell differentiation and meiotic cell cycle progression. Essential for the primary spermatocyte stage of development.

Gene Ontology: RNA polymerase II transcription regulator complex (GO:0090575); nucleus (GO:0005634); DNA-binding transcription activator activity, RNA polymerase II-specific (GO:0001228); positive regulation of transcription by RNA polymerase II (GO:0045944); sequence-specific double-stranded DNA binding (GO:1990837)

Components:
Caf1-55 (Chromatin assembly factor 1 p55 subunit, UniProt Q24572)
mip40 (UniProt Q7K159)
comr (UniProt Q8MRR9)
topi (Testis-specific zinc finger protein topi, UniProt Q9VH70)
tomb (UniProt Q9VMQ3)
aly (UniProt Q9VZW3)

Evidence: biological system reconstruction evidence based on inference from background scientific knowledge used in manual assertion (ECO:0005547)
References: PMID 17403774, PMID 23087835